Organism: Homo sapiens
Assembly: Hetero 55-mer

Components:
1. PSMD11 (26S proteasome non-ATPase regulatory subunit 11, UniProt O00231), 1 copy
2. PSMD12 (26S proteasome non-ATPase regulatory subunit 12, UniProt O00232), 1 copy
3. PSMD14 (Ubiquitin C-terminal hydrolase PSMD14, UniProt O00487), 1 copy
4. PSMA7 (Proteasome subunit alpha type-7, UniProt O14818), 2 copies
5. PSMD3 (26S proteasome non-ATPase regulatory subunit 3, UniProt O43242), 2 copies
6. PSMC3 (26S proteasome regulatory subunit 6A, UniProt P17980), 1 copy
7. PSMB1 (Proteasome subunit beta type-1, UniProt P20618), 2 copies
8. PSMA1 (Proteasome subunit alpha type-1, UniProt P25786), 2 copies
9. PSMA2 (Proteasome subunit alpha type-2, UniProt P25787), 2 copies
10. PSMA3 (Proteasome subunit alpha type-3, UniProt P25788), 2 copies
11. PSMA4 (Proteasome subunit alpha type-4, UniProt P25789), 2 copies
12. PSMA5 (Proteasome subunit alpha type-5, UniProt P28066), 2 copies
13. PSMB4 (Proteasome subunit beta type-4, UniProt P28070), 2 copies
14. PSMB6 (Proteasome subunit beta type-6, UniProt P28072), 2 copies
15. PSMB5 (Proteasome subunit beta type-5, UniProt P28074), 2 copies
16. PSMC2 (26S proteasome regulatory subunit 7, UniProt P35998), 1 copy
17. PSMC4 (26S proteasome regulatory subunit 6B, UniProt P43686), 1 copy
18. PSMD8 (26S proteasome non-ATPase regulatory subunit 8, UniProt P48556), 1 copy
19. PSMB3 (Proteasome subunit beta type-3, UniProt P49720), 2 copies
20. PSMB2 (Proteasome subunit beta type-2, UniProt P49721), 2 copies
21. PSMD7 (26S proteasome non-ATPase regulatory subunit 7, UniProt P51665), 1 copy
22. PSMD4 (26S proteasome non-ATPase regulatory subunit 4, UniProt P55036), 1 copy
23. SEM1 (26S proteasome complex subunit SEM1, UniProt P60896), 1 copy
24. PSMA6 (Proteasome subunit alpha type-6, UniProt P60900), 2 copies
25. PSME3 (Proteasome activator complex subunit 3, UniProt P61289), 7 copies
26. PSMC1 (26S proteasome regulatory subunit 4, UniProt P62191), 1 copy
27. PSMC5 (26S proteasome regulatory subunit 8, UniProt P62195), 1 copy
28. PSMC6 (26S proteasome regulatory subunit 10B, UniProt P62333), 1 copy
29. PSMD2 (26S proteasome non-ATPase regulatory subunit 2, UniProt Q13200), 1 copy
30. PSMD6 (26S proteasome non-ATPase regulatory subunit 6, UniProt Q15008), 1 copy
31. ADRM1 (Proteasomal ubiquitin receptor ADRM1, UniProt Q16186), 1 copy
32. PSMB7 (Proteasome subunit beta type-7, UniProt Q99436), 2 copies
33. PSMD1 (26S proteasome non-ATPase regulatory subunit 1, UniProt Q99460), 1 copy
34. PSMD13 (26S proteasome non-ATPase regulatory subunit 13, UniProt Q9UNM6), 1 copy

EC: 3.4.25.1, 3.4.19.-
Evidence: biological system reconstruction evidence based on inference from background scientific knowledge used in manual assertion (ECO:0005547)
References: PMID 12032076, PMID 35625547, PMID 37508510

Complex: 19S-20S-PA28-gamma hybrid proteasome complex
Complex Portal accession: CPX-9085

Multi-enzyme complex that functions as the primary degradation machinery for the selective turnover of surplus or damaged proteins within the cell. Proteins targeted for degradation are covalently labelled with polyubiquitin chains which are recognized and removed by the proteasome. The core contains the protease active sites (chymotrypsin-like, trypsin-like and peptidylglutamyl-peptide hydrolysing) that perform the proteolysis reactions in an internal chamber. Regulatory particles referred to as 'caps' act as a discriminating gateway for potential substrates. This double-capped hybrid proteasome complex comprises the proteasome regulator PA28gamma (PSME3-P61289) at one end of the 20S catalytic core (CPX-8806), and the 19S regulatory particle (CPX-8964) at the other end. Protein degradation is directed in an ATP-dependent manner by the 19S cap, while the PA28gamma cap acts through an ATP and ubiquitin independent pathway.

Properties: Complex comprised of the 20S Proteasome (CPX-8806), a four-ringed stacked barrel comprised of 14 alpha (1-7) and 14 beta (1-7) subunits, the 19S regulatory particle (CPX-8964) and the PA28gamma homoheptamer activator. The catalytic inner chamber of the 20S proteasome is encircled by two seven-membered rings of beta subunits of which only beta-1 (P28072), beta-2 (Q99436) and beta-5 (P28074) have retained catalytic activity. Alpha subunits form two seven-membered outer rings which allow substrate entry. Entry to the 20S inner chamber is sealed by intertwining extended N-termini of the seven alpha subunits in the resting state, but binding to a proteasome activator shifts the N-termini, opening the gate to substrate entry. The 19S regulatory particle is subdivided into two subcomplexes, the lid and the base. The lid is composed of nine non-ATPase subunits (PSMD3, PSMD6-8, PSMD11-14 and SEM1), and the base, a ring of six different AAA+ family ATPases (PSMC1-6), as well as three ubiquitin receptors (PSMD2, PSMD4 and ADRM1). PSMD4 (P55036) acts as the hinge between the lid and base subcomplexes of the 19S, where it stabilizes the lid-base interaction and recognizes the ubiquitin chain. PSMD4 also acts as the hinge between the 20S Proteasome and the 19S regulatory particle.

Gene Ontology: cytosol (GO:0005829); regulation of proteasomal protein catabolic process (GO:0061136); response to oxidative stress (GO:0006979); deubiquitinase activity (GO:0101005); proteasome complex (GO:0000502); threonine-type endopeptidase activity (GO:0004298)